Curated chemical-gene interactions, Comparative Toxicogenomics Database
Organism: Anas platyrhynchos

Effects on cell and tissue processes:
- the compound results in decreased cellular metabolic process, in Hepatocytes, Cells, Cultured (PMID 36813151)
- the compound results in increased lactate dehydrogenase activity, in Hepatocytes, Cells, Cultured (PMID 36813151)

Compound: Aflatoxin B1 (MeSH D016604)
